A human signalling or metabolic network element (an asterisk marks a variant)

Definition:
(CCND1*+CDK4) -> RB1 // E2F

Steps:
1. (CCND1*+CDK4) acts upstream of RB1.
2. RB1 has lost its interaction with E2F (E2F1, E2F2, E2F3).

Variants:
- 595v1 (CCND1*)  CCND1 amplification

Genes:
- CCND1; cyclin D1 (GeneID 595)
- CDK4; cyclin dependent kinase 4 (GeneID 1019)
- RB1; RB transcriptional corepressor 1 (GeneID 5925)
- E2F1; E2F transcription factor 1 (GeneID 1869)
- E2F2; E2F transcription factor 2 (GeneID 1870)
- E2F3; E2F transcription factor 3 (GeneID 1871)

Name of this network: Amplified CCND1 to cell cycle G1/S
KEGG network element N00275, Homo sapiens
Type: Variant

Network maps:
- Breast cancer (nt06270)
- Cell cycle (cancer) (nt06230)

Pathways:
- Breast cancer (hsa05224)

Diseases:
- Breast cancer (H00031)

References:
- Morikawa A and Henry NL. Palbociclib for the Treatment of Estrogen Receptor-Positive, HER2-Negative Metastatic Breast Cancer. Clin Cancer Res 21:3591-6 (2015) doi:10.1158/1078-0432.CCR-15-0390
